Pathway figure: ROCK-activated vitreoretinal diseases
Paper: Rho-Kinase/ROCK as a Potential Drug Target for Vitreoretinal Diseases. Muneo Yamaguchi, et al. J Ophthalmol. 2017;2017:8543592. PMC5449758, Figure 1
Possible Homo sapiens genes, matched automatically to the figure's text: VEGFB, TGFB2, TGFB3, PGF, VEGFA, TNF, VEGFD, ROCK1, TGFB1, VEGFC, ROCK2, RHOD

Caption: ROCK-activated vitreoretinal diseases. ROCK activation is involved in the pathology of retinal vitreous diseases such as diabetic retinopathy, age-related macular degeneration, and PVR, termed as “ROCK-activated diseases.” In each disease, the Rho-ROCK signaling pathway is activated by various cytokines, implicating ROCK in various pathology. Therefore, ROCK is a potential therapeutic target for these vitreoretinal diseases.
